Pathway: acetyl-CoA biosynthesis
Organism: Streptococcus pneumoniae (strain ATCC BAA-255 / R6)

Class: Metabolic intermediate biosynthesis

Sub-pathway: acetyl-CoA from acetate
Step 1 of 2: Acetate kinase, gene ackA (spr1854), UniProt P63414, EC 2.7.2.1
  acetate + ATP = acetyl phosphate + ADP [RHEA:11352]
  Cofactors: Mg(2+), Mn(2+)
  Location: Cytoplasm
  Evidence for the pathway: by sequence model
